Equation: apo-[aequorin] + coelenterazine + 3 Ca(2+) + O2 = excited state-[aequorin] + CO2
Left side:
- apo-[aequorin]: GENERIC:14802; reactive part an L-alpha amino acid residue (CHEBI:83228)
- coelenterazine [Oplophorus luciferin]: CHEBI:2311; formula C26H21N3O3, charge 0; SMILES O=c1c(Cc2ccc(O)cc2)nc2c(Cc3ccccc3)[nH]c(-c3ccc(O)cc3)cn1-2
- O2 [dioxygen]: CHEBI:15379; formula O2, charge 0; SMILES O=O
- 3 x Ca(2+) [calcium(2+)]: CHEBI:29108; formula Ca, charge 2; SMILES [Ca+2]
Right side:
- excited state-[aequorin]: GENERIC:14805; reactive part Ca(2+) (CHEBI:29108, position A); reactive part Ca(2+) (CHEBI:29108, position B); reactive part Ca(2+) (CHEBI:29108, position C); reactive part coelenteramide (CHEBI:41487); reactive part an L-alpha amino acid residue (CHEBI:83228)
- CO2 [carbon dioxide]: CHEBI:16526; formula CO2, charge 0; SMILES O=C=O
Reaction SMILES (left to right): *N[C@@H](*)C(*)=O.O=C1C(CC2=CC=C(O)C=C2)=N/C2=C(\CC3=CC=CC=C3)N/C(C3=CC=C(O)C=C3)=C\N12.[Ca+2].[Ca+2].[Ca+2].O=O>>[Ca+2].[Ca+2].[Ca+2].O=C(CC1=CC=C(O)C=C1)NC1=C(CC2=CC=CC=C2)N=C(C2=CC=C(O)C=C2)C=N1.*N[C@@H](*)C(*)=O.O=C=O
Status: approved, chemically balanced.

Literature: PMID:3858813, PMID:4151620, PMID:10830969, PMID:15689515

Enzyme classification: EC 1.13.12.24, calcium-regulated photoprotein
Comment: Multi-step reaction: RHEA:55876 + RHEA:55880 + RHEA:55884 + RHEA:55888
Rhea entry RHEA:24960.
